Drug group: Propiomazine
KEGG drug group DG00924

## Members
- D02361  Propiomazine (USAN/INN)
- D08439  Propiomazine maleate

## Comment
- ATC code: N05CM06
